A compound

Properties
- Formula: C13H14N4O
- Exact mass: 242.1168
- Mol weight: 242.28

Name of this compound: Diphenylcarbazide
KEGG compound C11232

Cross-references
- CAS: 140-22-7
- PubChem: 13411
- NIKKAJI: J5.651K
